Pathway figure: Influence of glycans and glycan-binding proteins in death receptor signaling and function
Paper: Glycobiology of cell death: when glycans and lectins govern cell fate. R G Lichtenstein, et al. Cell Death Differ. 2013 Aug;20(8):976-986. PMC3705604, F1

Caption: Influence of glycans and glycan-binding proteins in death receptor signaling and function. In tumor cells, alterations of the components comprising the ‘glycosylation machinery' generate aberrant O-glycans and N-glycans on Fas and TRAIL receptors, which modulate apoptosis. Upregulation of GALNT3, FUT and GDP-FUC as a result of DNA methylation increases tumor cell sensitivity to extrinsic apoptosis through TRAIL. In addition, α2-6-linked sialic acid decorating Fas receptor on tumor cells blocks Fas ligand internalization, Fas–FADD complex formation and activation of caspase-8 and -3, thus attenuating cell death via the extrinsic pathway. Intracellular and extracellular galectins can modulate survival and apoptotic signaling pathways in tumor cells. Intracellular galectin-1 decreases Akt activity and induces apoptosis. By contrast, intracellular galectin-3 either free or associated with C2-ceramide cooperates with PI3K/Akt to increase tumor cell survival. However, in some cases, intracellular galectin-3 promotes extrinsic and intrinsic apoptosis, either through association with Fas or via phosphorylation at serine 6. Extracellular galectin-3 inhibits the extrinsic apoptosis cascade by anchoring TRAIL receptors through glycosylation-dependent mechanisms. Moreover, glycosylation of intracellular Fas ligands in tumor cells facilitates ligand secretion as a strategy of tumor-immune escape (a). Fas receptor on immune cell bears N-glycans to stabilize complexes like DISC, generated during the execution of the extrinsic apoptotic pathway. Increased α2-6 sialylation of N-glycans impairs Fas internalization, FADD–Fas complex formation, activation of caspase-8 and -3 and T-cell homeostasis. α2-6 sialylation further interferes with galectin-1 binding to glycoproteins (e.g. CD45, CD43), and also interrupts ligand binding to TNFR1 on macrophages and decreases apoptosis. Galectin-1 interacts with Fas on resting T cells and stimulates both the intrinsic and extrinsic apoptotic signaling routes (b). GALNT3, N-acetyl galactosyltransferase-3; FUT, fucosyltransferase; GDP-FUC, guanosine diphosphate-fucose; Akt, serine/threonine-specific protein kinase; Ser6, serine at position 6; CD45, protein tyrosine phosphatase; CD43; sialophorin
